Emerging roles of p53 and other tumour-suppressor genes in immune regulation
Emerging roles of p53 and other tumour-suppressor genes in immune regulation. César Muñoz-Fontela, et al. Nat Rev Immunol. ;16(12):741-750. PMC5325695, Figure 1

p53 is activated in response to type I IFN signalling due to the presence of IFN-stimulated response elements (ISRE) within the p53 promoter sequence. Activation of p53 leads to the upregulation of genes that can promote cell cycle arrest, apoptosis and intracellular immunity. Several p53 target genes are in turn involved in driving IFN production and signalling, including TLR3, IRF5, ISG15 and IRF9. This provides a positive feedback loop on the type I IFN pathway with important implications in immune responses, in particular against viral infections.

Candidate Homo sapiens genes, from OCR of the figure and alias matching: IFNAR2, IFNAR1, TLR3, STAT2, STAT1, IRF9, TLR8, TLR7, TBK1, TLR9, IRAK1, IRF5, IRAK4, TRAF6, IRF7, IRF3, IFNE, ISG15, BAX, FAS
